hsa-miR-4735-5p
Homo sapiens, miRTarBase

Content: experimentally tested microRNA to target interactions; genes are those of the organism named

Weak evidence from HITS-CLIP, PMID 19536157 (22):
- ARPC2 (actin related protein 2/3 complex subunit 2)
- CAPZA2 (capping actin protein of muscle Z-line subunit alpha 2)
- CBX5 (chromobox 5)
- DCTN6 (dynactin subunit 6)
- EID1 (EP300 interacting inhibitor of differentiation 1)
- ERCC6L (ERCC excision repair 6 like DNA helicase)
- FAM216A (family with sequence similarity 216 member A)
- HOPX (HOP homeobox)
- MAPK14 (mitogen-activated protein kinase 14)
- MSH3 (mutS homolog 3)
- MUC20 (mucin 20, cell surface associated)
- NMNAT1 (nicotinamide nucleotide adenylyltransferase 1)
- PEX11A (peroxisomal biogenesis factor 11 alpha)
- SETDB2 (SET domain bifurcated histone lysine methyltransferase 2)
- SIGLEC9 (sialic acid binding Ig like lectin 9)
- SMIM14 (small integral membrane protein 14)
- SPN (sialophorin)
- TIMM29 (translocase of inner mitochondrial membrane 29)
- VKORC1L1 (vitamin K epoxide reductase complex subunit 1L1)
- ZNF260 (zinc finger protein 260)
- ZNF264 (zinc finger protein 264)
- ZNF71 (zinc finger protein 71)

Weak evidence from HITS-CLIP, PMID 23313552 (18):
C21orf58, CHRNB1, CIAO2A, DBT, ERVV-1, GSR, LINC00632, MOGAT1, NPR1, NQO2, QNG1, RHOH, SELENOI, SLC66A1, TTC38, WASL, WDR59, ZCCHC8

Weak evidence from HITS-CLIP, PMID 23824327 (39):
ACO1, ADAMTS4, ANKRD62, ARHGAP31, ATP6AP2, CREB1, CRY2, CTNNBL1, FMC1-LUC7L2, GMEB1, GPX8, HYPK, KIAA0930, KREMEN1, LMBRD2, LUC7L2, MXI1, NFRKB, ODR4, PDE4C, PLEKHA2, POLR3A, PPP2R1A, PRKD2, RAB10,
RAB3GAP2, RHOBTB3, SLC35E4, SLC35F6, SLC71A1, SPPL3, SRFBP1, SRRM4, STON2, TENT4A, TET1, THG1L, TMEM132B, YIPF4

Weak evidence from HITS-CLIP, PMID 27418678 (6):
- LETMD1 (LETM1 domain containing 1)
- METTL15 (methyltransferase 15, mitochondrial 12S rRNA N4-cytidine)
- NSL1 (NSL1 component of MIS12 kinetochore complex)
- NUCB1 (nucleobindin 1)
- WAC (WW domain containing adaptor with coiled-coil)
- ZNF276 (zinc finger protein 276)

Weak evidence from PAR-CLIP, PMID 20371350 (6):
- PBOV1 (prostate and breast cancer overexpressed 1)
- RDH11 (retinol dehydrogenase 11)
- KLHL28 (kelch like family member 28)
- TMEM120B (transmembrane protein 120B)
- ZNF644 (zinc finger protein 644)
- TNFSF14 (TNF superfamily member 14)

Weak evidence from PAR-CLIP, PMID 21572407 (7):
CDC50A EFCAB14 EPHA4 FZD9 TBX18 TMEM138 VEGFA

Weak evidence from PAR-CLIP, PMID 22012620 (19):
METTL8, MRPL22, ANP32E, EPB41L1, MRTFB, TMF1, TCN2, ADAT2, RAB13, GPR137C, SKP1, YOD1, ZFP14, SULT1B1, MALT1, BUB1, RRAD, TTR, PLCL1

Weak evidence from PAR-CLIP, PMID 22100165 (1):
AGTPBP1

Weak evidence from PAR-CLIP, PMID 22291592 (4):
- CCDC33 (coiled-coil domain containing 33)
- DNAJC28 (DnaJ heat shock protein family (Hsp40) member C28)
- HNRNPA3 (heterogeneous nuclear ribonucleoprotein A3)
- HNRNPR (heterogeneous nuclear ribonucleoprotein R)

Weak evidence from PAR-CLIP, PMID 23446348 (43):
- ABHD15 (abhydrolase domain containing 15)
- ALOX5AP (arachidonate 5-lipoxygenase activating protein)
- CACNG1 (calcium voltage-gated channel auxiliary subunit gamma 1)
- CASP10 (caspase 10)
- CCL5 (C-C motif chemokine ligand 5)
- CENPQ (centromere protein Q)
- CFAP418 (cilia and flagella associated protein 418)
- CTSB (cathepsin B)
- DIPK2B (divergent protein kinase domain 2B)
- DMXL1 (Dmx like 1)
- EREG (epiregulin)
- FAM120AOS (family with sequence similarity 120 member A opposite strand)
- FAM161B (FAM161 centrosomal protein B)
- FARSB (phenylalanyl-tRNA synthetase subunit beta)
- FBXL13 (F-box and leucine rich repeat protein 13)
- GDPGP1 (GDP-D-glucose phosphorylase 1)
- GPN2 (GPN-loop GTPase 2)
- LRRC58 (leucine rich repeat containing 58)
- LYRM7 (LYR motif containing 7)
- MANEAL (mannosidase endo-alpha like)
- MRPS10 (mitochondrial ribosomal protein S10)
- NDUFV3 (NADH:ubiquinone oxidoreductase subunit V3)
- NOA1 (nitric oxide associated 1)
- NOM1 (nucleolar protein with MIF4G domain 1)
- NPFFR1 (neuropeptide FF receptor 1)
- NRIP2 (nuclear receptor interacting protein 2)
- OSTF1 (osteoclast stimulating factor 1)
- PGPEP1 (pyroglutamyl-peptidase I)
- PHC3 (polyhomeotic homolog 3)
- PHKA1 (phosphorylase kinase regulatory subunit alpha 1)
- PIGP (phosphatidylinositol glycan anchor biosynthesis class P)
- PNPLA3 (patatin like domain 3, 1-acylglycerol-3-phosphate O-acyltransferase)
- RAB3B (RAB3B, member RAS oncogene family)
- SETBP1 (SET binding protein 1)
- SLC25A45 (solute carrier family 25 member 45)
- SSBP2 (single stranded DNA binding protein 2)
- THAP8 (THAP domain containing 8)
- TRIM72 (tripartite motif containing 72)
- VHLL (VHL like)
- ZMIZ2 (zinc finger MIZ-type containing 2)
- ZNF366 (zinc finger protein 366)
- ZNF519 (zinc finger protein 519)
- ZNF696 (zinc finger protein 696)

Weak evidence from PAR-CLIP, PMID 23592263 (10):
- SPNS1 (SPNS lysolipid transporter 1, lysophospholipid)
- KIAA1614 (KIAA1614)
- RAD51 (RAD51 recombinase)
- SOCS7 (suppressor of cytokine signaling 7)
- RNF141 (ring finger protein 141)
- GBA1 (glucosylceramidase beta 1)
- CALCR (calcitonin receptor)
- MAP2K6 (mitogen-activated protein kinase kinase 6)
- SUMO2 (small ubiquitin like modifier 2)
- TMBIM6 (transmembrane BAX inhibitor motif containing 6)

Weak evidence from PAR-CLIP, PMID 24398324 (3):
- SCARB2 (scavenger receptor class B member 2)
- COL23A1 (collagen type XXIII alpha 1 chain)
- PTBP2 (polypyrimidine tract binding protein 2)

Weak evidence from PAR-CLIP, PMID 27292025 (2):
- MRPL50 (mitochondrial ribosomal protein L50)
- PDE3B (phosphodiesterase 3B)
